Causal activity model. Organism: Mus musculus.

1. activity of Cracr2a [genetic interaction: PMID 20418871]
   is causally upstream of positive regulation of store-operated calcium channel activity [genetic interaction: PMID 20418871]
2. activity of Cracr2a [genetic interaction: PMID 20418871]
   is causally upstream of or within positive regulation of calcium ion transport [genetic interaction: PMID 20418871]
3. activity of Orai1 [genetic interaction: PMID 20418871]
   is causally upstream of or within store-operated calcium entry [genetic interaction: PMID 20418871]

Gene products: Cracr2a, Orai1

Model: A novel EF-hand protein, CRACR2A, is a cytosolic Ca2+ sensor that stabilizes CRAC channels in T cells (mouse)